Relations of Homo sapiens GAR1 in Comparative Toxicogenomics Database, through Pathway Commons
This database curates links between chemicals and genes. Its gene-to-gene pairs are inferred by rule, often only because both genes are linked to the same chemical, so the cited papers may not show a direct effect.

GAR1 has its expression controlled by FGF2 [PMID 37664457].
GAR1 has its state changed by AQP7 [PMID 11972053, 32406909]; AQP9 [PMID 11972053, 19341753, 32406909]; AS3MT [PMID 28537708, 32406909]; CTSL [PMID 23968587, 32406909]; GSTO1 [PMID 16930657, 32406909]; PNP [PMID 12928150, 19248796, 32406909]; SLCO1B1 [PMID 16479312, 32406909].
GAR1 is affected by 4,4'-sulfonyldiphenol [PMID 34186270]; Rosiglitazone [PMID 25572481]; arsenite(3-) [PMID 32406909]; atrazine [PMID 22378314]; bisphenol A [PMID 21786754, 25181051, 29275510, 30903817, 32145629, 34186270]; bisphenol F [PMID 34186270]; cisplatin [PMID 27392435, 27594783]; cyclosporin A [PMID 20106945]; hydrogen peroxide [PMID 20044591, 21179406]; ivermectin [PMID 32959892]; lead(0) [PMID 19921347]; ozone [PMID 28652203]; paracetamol [PMID 21420995, 22230336]; piroxicam [PMID 21858171]; progesterone [PMID 18037150]; ribonucleotide; silicon dioxide [PMID 25895662]; sodium arsenite [PMID 29319823]; trichostatin A [PMID 28542535]; valproic acid [PMID 25979313, 29154799].
GAR1 is in a complex with G3BP1.